SynGO synapse annotation of Gnao1
GO-CAM causal activity model. Organism: Mus musculus.
Rationale: Figure 3,5,6: pre- and post-embedding immunogold of cerebellar Purkinje cells showed GαO (GNAO1) was localized to postsynapses (mostly membrane, when PSD localized at its edges, some cytoplasmic) and to a lesser extend presynapses (mostly membrane, some cytoplasmic). Overall, the synaptic location of Gαo represented a small proportion compared to that located along the extrasynaptic plasma membrane and cytoplasmic sites. Authors note that this coincides with previous reporting on GABAb receptor localization, and showed that Gαo and GABAB1 were observed at PSDs of excitatory synapses and extrasynaptic sites between PC spines (s) and parallel fibers (pf), many times very close to each other.. Experimental description: M&M: "Four adult male C57BL/6J mice obtained from Charles River Laboratories" antibody: rabbit anti-Gαo polyclonal (ref#ab154001; Recombinant fragment corresponding to Human GNAO1 aa 104-338; Abcam, Cambridge, United Kingdom)
Gene products: Gnao1

Annotated activities:
1. activity of Gnao1 [electron microscopy, immunodetection assay: PMID 34248508]
   occurs in: postsynaptic membrane (part of glutamatergic synapse (part of cerebellum)) [PMID 34248508]
2. activity of Gnao1 [electron microscopy, immunodetection assay: PMID 34248508]
   occurs in: postsynaptic membrane (part of parallel fiber to Purkinje cell synapse) [PMID 34248508]
3. activity of Gnao1 [electron microscopy, immunodetection assay: PMID 34248508]
   occurs in: postsynaptic membrane (part of GABA-ergic synapse (part of cerebellum)) [PMID 34248508]